Kinetic measurements of one enzymatic reaction
Homo sapiens: aldehyde dehydrogenase [NAD(P)+] (EC 1.2.1.5).
  - forward direction; rate law Michaelis-Menten; pH 8.1, 37 °C; concentration(Aldophosphamide) 0.00016 to 0.00112 M, Vmax/Km(Aldophosphamide) 0.015 l g^-1 s^-1, Vmax 9.55e-06 mol s^-1 g^-1, Km(Aldophosphamide) 0.00064 M, concentration(NAD+) 0.001 M
Homo sapiens: aldehyde dehydrogenase [NAD(P)+] (EC 1.2.1.5). Source: Identification and characterization of a novel class 3 aldehyde dehydrogenase overexpressed in a human breast adenocarcinoma cell line exhibiting oxazaphosphorine-specific acquired resistance (PMID 8328987).
  - forward direction; tissue placenta
  values for wildtype ALDH class 3, pH 8.1, 37.0 °C: Km(Aldophosphamide) 0.00064 M

Reaction: NAD+ + H2O + Aldophosphamide <-> NADH + H+ + 3-[Amino-[bis(2-chloroethyl)amino]phosphoryl]oxypropanoate (SABIO-RK)